N(delta)-hydroxy-N(omega)-methyl-L-citrulline (cpd38401) in ModelSEED biochemistry

formula C7H15N3O4, charge 0; SMILES CNC(=O)N(O)CCC[C@H]([NH3+])C(=O)[O-]; InChIKey BFAJHARTSOPNFL-YFKPBYRVSA-N

Synonyms: Ndelta-hydroxy-Nomega-methyl-L-citrulline

MetaCyc CPD-24773; ChEBI 143210

Formed in:
- 2 H+ + Donor-H2 + 2 N(delta)-hydroxy-N(omega)-methyl-N(omega)-nitroso-L-citrulline <=> 2 NO + Sulfur-Acceptors + 2 N(delta)-hydroxy-N(omega)-methyl-L-citrulline (rxn56657)
- RH + N(delta)-hydroxy-N(omega)-methyl-N(omega)-nitroso-L-citrulline <=> NO + Acceptor + N(delta)-hydroxy-N(omega)-methyl-L-citrulline (rxn57544)